acetyl-CoA carboxyltransferase

Organism: Escherichia coli ATCC 8739

Reactions catalysed
a biotinylated [BCCP dimer] + Hydrogen Ion + Phosphate + Adenosine diphosphate + Malonyl-CoA <= Water + Acetyl-CoA + Adenosine triphosphate + carboxylated-biotinylated [BCCP dimer]

Subunits
Acetyl-coenzyme A carboxylase carboxyl transferase subunit alpha (accA, UniProt B1IQF6), 2 copies, EC 6.4.1.2. Component of the acetyl coenzyme A carboxylase (ACC) complex. First, biotin carboxylase catalyzes the carboxylation of biotin on its carrier protein (BCCP) and then the CO(2) group is transferred by the carboxyltransferase to acetyl-CoA to form malonyl-CoA.
Acetyl-coenzyme A carboxylase carboxyl transferase subunit beta (accD, UniProt P0A9Q5), 2 copies, EC 6.4.1.2. Involved in acetyl-CoA carboxylase activity. Controls translation of mRNA for both itself and the alpha-subunit (accA) by binding to a probable hairpin in the 5' of the mRNA. Binding to mRNA inhibits translation; this is partially relieved by acetyl-CoA. Increasing amounts of mRNA also inhibit enzyme activity.